Relations of Homo sapiens MMGT1 in HumanCyc, through Pathway Commons
Pathway Commons derived these pairs by rule from the database's reactions. Any PMIDs belong to those reactions, and may not test the pair.

MMGT1 controls transport of the chemical magnesium(2+) [PMID 18057121, 22119785].